AMP biosynthesis via de novo pathway in Bordetella pertussis (strain Tohama I / ATCC BAA-589 / NCTC 13251)

Class: Purine metabolism

Sub-pathway: AMP from IMP
Step 1 of 2: Adenylosuccinate synthetase, gene purA (BP2188), UniProt Q7VWM1, EC 6.3.4.4
  IMP + L-aspartate + GTP = N(6)-(1,2-dicarboxyethyl)-AMP + GDP + phosphate + 2 H(+) [RHEA:15753]
  Cofactors: Mg(2+)
  Location: Cytoplasm
  Evidence for the pathway: by sequence model
